Dialkyl phosphate (cpd12127) in ModelSEED biochemistry

formula O4PR2, charge -1, mass 97.0; SMILES *OP(=O)([O-])O*

Synonyms: a DNA without Sp methyl phosphotriester

KEGG C02534; MetaCyc CPD-19185

Formed in:
- H2O + Aryl dialkyl phosphate <=> H+ + Aryl alcohol + Dialkyl phosphate (rxn06543, EC 3.1.8.1)
- H2O + Aryl dialkyl phosphate <=> H+ + Phenol + Dialkyl phosphate (rxn11584, EC 3.1.8.1)
- PROT-CYS + a DNA containing Sp methyl phosphotriester <=> H+ + Dialkyl phosphate + Protein-S-methyl-L-cysteine (rxn47046, EC 2.1.1.M37)